Phosphatidylethanolamine Biosynthesis PE(9M5/9D3) (SMP0030397, PW031279)

Organism: Homo sapiens
Category: Metabolite Pathway / Metabolic

Description
Phosphatidylethanolamines (PE) are a class of phospholipids that incorporate a phosphoric acid headgroup into a diacylglycerol backbone. They are the second most abundant phospholipid in eukaryotic cell membranes, and contrary to phosphatidylcholine, it is concentrated with phosphatidylserine in the cell membrane's inner leaflet. In Homo sapiens, there exist two phosphatidylethanolamine biosynthesis pathways. In the visualization, all enzymes that are dark green in colour are membrane-localized. The first pathway synthesizes phosphatidylethanolamine from ethanolamine via the Kennedy pathway. First, the cytosol-localized enzyme choline/ethanolamine kinase catalyzes the conversion of choline into phosphocholine. Second, choline-phosphate cytidylyltransferase, localized to the endoplasmic reticulum membrane, catalyzes the conversion of phosphocholine to CDP-choline. Last, choline/ethanolaminephosphotransferase catalyzes phosphatidylcholine biosynthesis from CDP-choline. It requires either magnesium or manganese ions as cofactors. Phosphatidylethanolamine is also synthesized from phosphatidylserine at the mitochondrial inner membrane by phosphatidylserine decarboxylase. Phosphatidylserine, itself, is synthesized using a base-exchange reaction with phosphatidylcholine. This reaction is catalyzed by phosphatidylserine synthase which is located in the endoplasmic reticulum membrane.

Proteins
Phosphatidylserine synthase 1 (PTDSS1, P48651); Phosphatidylserine decarboxylase proenzyme (PISD, Q9UG56); Ethanolamine-phosphate cytidylyltransferase (PCYT2, Q99447); Choline/ethanolaminephosphotransferase 1 (CEPT1, Q9Y6K0); Choline kinase alpha (CHKA, P35790)

Metabolites
Adenosine diphosphate; Adenosine triphosphate; CDP-Ethanolamine; Carbon dioxide; Choline; Cytidine monophosphate; Cytidine triphosphate; DG(9M5/9D3/0:0); Ethanolamine; Hydrogen Ion; L-Serine; O-Phosphoethanolamine; PC(9M5/9D3); PE(9M5/9D3); PS(9M5/9D3); Pyrophosphate

Reactions and transport
1. PC(9M5/9D3) + L-Serine => PS(9M5/9D3) + Choline; catalysed by Phosphatidylserine synthase 1 (PTDSS1); EC 2.7.8.-
2. PS(9M5/9D3) => Carbon dioxide + PE(9M5/9D3); catalysed by Phosphatidylserine decarboxylase proenzyme (PISD)
3. Ethanolamine + Adenosine triphosphate => Adenosine diphosphate + Hydrogen Ion + O-Phosphoethanolamine; catalysed by Choline kinase alpha (CHKA); EC 2.7.1.82
4. Cytidine triphosphate + O-Phosphoethanolamine => CDP-Ethanolamine + Pyrophosphate; catalysed by Ethanolamine-phosphate cytidylyltransferase (PCYT2); EC 2.7.7.14
5. DG(9M5/9D3/0:0) + CDP-Ethanolamine => Cytidine monophosphate + PE(9M5/9D3); catalysed by Choline/ethanolaminephosphotransferase 1 (CEPT1)

Linked pathways
Phosphatidylcholine Biosynthesis via PC(9M5/9D3)

References
PMID 22791820, PMID 10893425, PMID 19915674, PMID 1618328, PMID 16554811, PMID 15489334, PMID 9083101, PMID 14702039